RHEA:34275: 2-deoxy-scyllo-inosamine dehydrogenase (AdoMet-dependent)

Enzyme classification: EC 1.1.99.38, 2-deoxy-scyllo-inosamine dehydrogenase (AdoMet-dependent)
Equation: 2-deoxy-scyllo-inosamine + S-adenosyl-L-methionine = 3-amino-2,3-dideoxy-scyllo-inosose + 5'-deoxyadenosine + L-methionine + H(+)
Left side:
- 2-deoxy-scyllo-inosamine [2-deoxy-scyllo-inosamine(1+)]: CHEBI:65003; formula C6H14NO4, charge 1; SMILES [NH3+][C@H]1C[C@@H](O)[C@H](O)[C@@H](O)[C@@H]1O
- S-adenosyl-L-methionine [S-adenosyl-L-methionine zwitterion]: CHEBI:59789; formula C15H23N6O5S, charge 1; SMILES C[S+](CC[C@H]([NH3+])C(=O)[O-])C[C@H]1O[C@@H](n2cnc3c(N)ncnc32)[C@H](O)[C@@H]1O
Right side:
- 3-amino-2,3-dideoxy-scyllo-inosose [3-ammonio-2,3-dideoxy-scyllo-inosose(1+)]: CHEBI:65002; formula C6H12NO4, charge 1; SMILES [NH3+][C@H]1CC(=O)[C@H](O)[C@@H](O)[C@@H]1O
- 5'-deoxyadenosine: CHEBI:17319; formula C10H13N5O3, charge 0; SMILES C[C@H]1O[C@@H](n2cnc3c(N)ncnc32)[C@H](O)[C@@H]1O
- L-methionine [L-methionine zwitterion]: CHEBI:57844; formula C5H11NO2S, charge 0; SMILES CSCC[C@H]([NH3+])C(=O)[O-]
- H(+) [hydron]: CHEBI:15378; formula H, charge 1; SMILES [H+]
Reaction SMILES (left to right): [NH3+][C@H]1C[C@@H](O)[C@H](O)[C@@H](O)[C@@H]1O.C[S+](CC[C@H]([NH3+])C(=O)[O-])C[C@H]1O[C@@H](N2C=NC3=C2N=CN=C3N)[C@H](O)[C@@H]1O>>[NH3+][C@H]1CC(=O)[C@H](O)[C@@H](O)[C@@H]1O.C[C@H]1O[C@@H](N2C=NC3=C(N)N=CN=C32)[C@H](O)[C@@H]1O.CSCC[C@H]([NH3+])C(=O)[O-].[H+]
Status: approved, chemically balanced.
Cross-references: MetaCyc RXN-13221; KEGG R08893

Enzymes curated in Swiss-Prot (1 proteins, 1 organisms):
- Niallia circulans (Bacillus circulans): btrN, S-adenosyl-L-methionine-dependent 2-deoxy-scyllo-inosamine dehydrogenase (Q8G907; experimental; PMID:18001019, PMID:18672902)

Literature: PMID:18001019, PMID:18672902
